Automatic matches of the figure's words to Homo sapiens gene names (unchecked): FANCA, FANCB, FANCI, FANCF, FANCE, FANCC, FANCD2, FANCG, FANCL, FANCM, ATR, BRCA1, USP1, BRCA2

Caption: 1) The FANCD2 and FANCI proteins are phosphorylated on multiple amino acid residues in response to a DNA crosslink. 2) The phosphorylated FANCD2 and FANCI proteins are monoubiquitinated by the FA core complex, containing of the FANCA, FANCB, FANCC, FANCE, FANCF, FANCG, FANCL and FANCM protein subunits. FANCL is the E3 ligase subunit. 3) [SC16]In the absence of genotoxic stress FANCD2 and FANCI are deubiquitinated by the USP1/UAF1 complex to prevent the accumulation of monoubiquitinated FANCD2 and FANCI. In response to DNA damage, the level of USP1/UAF1 complex decreases, resulting in the cellular increase in ubiquitinated FANCD2 and FANCI. 4) Monoubiquitinated FANCD2 and FANCI translocate to sites of damage on the chromatin, putatively with the help of a recruitment protein X. On chromatin the proteins assemble around the site of damage together with other FA proteins, including FANCD1(BRCA2), FANCN(PALB2) and FANCJ(BRIP1,BACH1). 5) The assembled FA DNA repair complex repairs the DNA damage in conjunction with other DNA repair proteins. 6) Once the repair process has been completed, FANCD2 and FANCI are deubiquitinated by the USP1/UAF1 complex, resulting in a disassembly of the FA DNA repair complex and dissociation from the chromatin.
Paper: Chromatin Recruitment of DNA repair proteins: Lessons from the Fanconi Anemia and Double Strand Break Repair Pathways. Martin A. Cohn, et al. Mol Cell. ;32(3):306-312. PMC3753040, Figure 1
Pathway figure: Chromatin Recruitment of DNA repair proteins: Lessons from the Fanconi Anemia and Double Strand Break Repair Pathways
